Melatonin Suppresses Macrophage M1 Polarization and ROS-Mediated Pyroptosis via Activating ApoE/LDLR Pathway in Influenza A-Induced Acute Lung Injury
Melatonin Suppresses Macrophage M1 Polarization and ROS-Mediated Pyroptosis via Activating ApoE/LDLR Pathway in Influenza A-Induced Acute Lung Injury. Meng-Meng Xu, et al. Oxid Med Cell Longev. 2022;2022:2520348. PMC9681554, F9

Schematic mechanisms underlying the regulatory effect of melatonin on influenza A- (H3N2-) induced acute lung injury.

Automatic matches of the figure's words to Homo sapiens gene names (unchecked): CD86, ARG1, GSDMD, NLRP3
Automatic matches of the figure's words to Mus musculus gene names (unchecked): Cd86, Arg1, Gsdmd, Nlrp3
